Organism: Mus musculus

Receptors in cell-cell communication lists:
- Slc29a2 (Equilibrative nucleoside transporter 2): listed by MEBOCOST; metabolite transporter

Ligand: Uracil